GABARAP family (Atg8 homologues)
Signalling relations curated in SPIKE. Organism: Homo sapiens.
GABARAP Family of human Atg8 homologues

- Family with members: GABARAP, GABARAPL1, GABARAPL2
- Downstream: GABARAP family activates (+) Autophagosome. functions at later stage in autophagosome formation, perhaps closure?
siRNA to all family members block autophagy, redundancy among members [Weidberg 2010, PMID 20418806]